superpathway of coenzyme A biosynthesis III (mammals) (MetaCyc pathway; reactions matched in BKMS-react)

- pantoate kinase (EC 2.7.1.169); pantothenate kinase (EC 2.7.1.33) [Homo sapiens PANK1, PANK2, PANK3; Mus musculus Pank1, Pank2, Pank3; Saccharomyces cerevisiae S288C CAB1; Escherichia coli K-12 coaA; Arabidopsis thaliana PANK1, PANK2; Bacillus subtilis subsp. subtilis str. 168 coaA, coaX]: ATP + (R)-pantothenate = ADP + (R)-4'-phosphopantothenate
   note: natural substrates
   ids: KEGG R03018; MetaCyc PANTOTHENATE-KIN-RXN; SABIO-RK 2868; BRENDA BR47773
Gene names in square brackets are Swiss-Prot proteins with that EC number.